References for The Peptide-based Nanopore (PepNP) Family (TC 1.D.63)
============================================================

Fennouri, A., J. List, J. Ducrey, J. Dupasquier, V. Sukyte, S.F. Mayer, R.D. Vargas, L. Pascual Fernandez, F. Bertani, S. Rodriguez Gonzalo, J. Yang, and M. Mayer. (2021). Tuning the Diameter, Stability, and Membrane Affinity of Peptide Pores by DNA-Programmed Self-Assembly. ACS Nano. [Epub: Ahead of Print]
Lella, M. and R. Mahalakshmi. (2016). Engineering a Transmembrane Nanopore Ion Channel from a Membrane Breaker Peptide. J Phys Chem Lett 2298-2303. [Epub: Ahead of Print]
Mahendran, K.R. (2021). Building Synthetic Transmembrane Peptide Pores. Methods Mol Biol 2186: 19-32.
Shoji, K. (2022). De-Insertion Current Analysis of Pore-Forming Peptides and Proteins Using Gold Electrode-Supported Lipid Bilayer. Methods Mol Biol 2402: 93-102.